AM 251
Mesocricetus auratus, Comparative Toxicogenomics Database, MeSH C103505

Interactions in context:
- AM 251 binds to and results in decreased activity of CNR1 protein (PMID 18582849)
- AM 251 inhibits the reaction [3-(2-hydroxy-4-(1,1-dimethylheptyl)phenyl)-4-(3-hydroxypropyl)cyclohexanol binds to and results in increased activity of CNR1 protein] (PMID 18582849)
